MNXR160175: Formation of Oleoyl Ethanolamide

Reaction: N-(9Z-octadecenoyl) ethanolamine + Phosphatidic acid (homo sapiens) = 1-Oleoylglycerophosphoethanolamine (Delta 9) + H2O
Not balanced or not checked.

The same reaction in each source database:
- BiGG OLEETH (Formation of Oleoyl Ethanolamide): Phosphatidic acid (homo sapiens) + Oleoyl Ethanolamide = H2O H2O + 1-Oleoylglycerophosphoethanolamine (Delta 9)
